Curated chemical-gene interactions, Comparative Toxicogenomics Database (part 5 of 6)
Organism: Mus musculus

- 18alpha,20beta-hydroxy-11-oxo-norolean-12-en-3beta-yl-2-O-beta-D-glucopyranurosyl-alpha-D-glucopyranosiduronate magnesium tetrahydrate inhibits the reaction [the compound results in increased L-aspartate:2-oxoglutarate aminotransferase activity], in Serum (PMID 33846815)
- the compound results in increased L-aspartate:2-oxoglutarate aminotransferase activity, in Serum (PMID 29867492, 33846815, 35088608)
- baicalin inhibits the reaction [the compound results in increased L-aspartate:2-oxoglutarate aminotransferase activity], in Serum (PMID 35088608)
- 18alpha,20beta-hydroxy-11-oxo-norolean-12-en-3beta-yl-2-O-beta-D-glucopyranurosyl-alpha-D-glucopyranosiduronate magnesium tetrahydrate inhibits the reaction [the compound results in increased leukocyte migration involved in inflammatory response], in Kidney (PMID 35317438)
- the compound inhibits the reaction [Uric Acid results in increased leukocyte migration involved in inflammatory response], in Peritoneum (PMID 24337744)
- [the compound results in increased abundance of arsenite] which results in increased leukocyte migration involved in inflammatory response, in Intestine, Large (PMID 36791901)
- [the compound results in increased abundance of arsenite] which results in increased leukocyte migration involved in inflammatory response, in Colon (PMID 36791901)
- [[the compound results in increased abundance of arsenite] which results in increased leukocyte migration involved in inflammatory response] which results in increased expression of TF protein, in Colon, Feces (PMID 36791901)
- [[the compound results in increased abundance of arsenite] which results in increased leukocyte migration involved in inflammatory response] which results in increased lymphocyte migration, in Intestine, Large (PMID 36791901)
- [[the compound results in increased abundance of arsenite] which results in increased leukocyte migration involved in inflammatory response] which results in increased neutrophil migration, in Colon (PMID 36791901)
- the compound results in increased leukocyte migration involved in inflammatory response, in Intestines (PMID 36473683)
- the compound results in increased leukocyte migration involved in inflammatory response, in Kidney (PMID 35317438)
- the compound results in increased leukocyte migration involved in inflammatory response, in Heart (PMID 34333357)
- baicalin inhibits the reaction [the compound results in increased leukocyte migration involved in inflammatory response], in Heart (PMID 34333357)
- Butyrates inhibits the reaction [the compound results in increased leukocyte migration involved in inflammatory response], in Intestines (PMID 36473683)
- 18alpha,20beta-hydroxy-11-oxo-norolean-12-en-3beta-yl-2-O-beta-D-glucopyranurosyl-alpha-D-glucopyranosiduronate magnesium tetrahydrate inhibits the reaction [[the compound affects lipid catabolic process] which results in increased abundance of Malondialdehyde], in Serum (PMID 33603344)
- the compound affects lipid catabolic process, in Liver (PMID 31149761, 31473893)
- the compound affects lipid catabolic process, in Spermatogonia, Cell Line, Transformed (PMID 31846860)
- the compound affects lipid catabolic process, in Serum (PMID 33603344)
- the compound affects lipid catabolic process, in Ovary (PMID 32781346)
- [the compound affects lipid catabolic process] which affects the abundance of Thiobarbituric Acid Reactive Substances, in Ovary (PMID 32781346)
- [the compound affects lipid catabolic process] which results in increased abundance of Malondialdehyde, in Liver (PMID 31149761, 31473893)
- [the compound affects lipid catabolic process] which results in increased abundance of Malondialdehyde, in Spermatogonia, Cell Line, Transformed (PMID 31846860)
- [the compound affects lipid catabolic process] which results in increased abundance of Malondialdehyde, in Serum (PMID 33603344)
- [the compound co-treated with 1,2-Dimethylhydrazine] results in increased lipid catabolic process, in Colon (PMID 30090573)
- [the compound co-treated with Cisplatin] affects lipid catabolic process, in Liver (PMID 31149761)
- [[the compound co-treated with Cisplatin] affects lipid catabolic process] which results in increased abundance of Malondialdehyde, in Liver (PMID 31149761)
- the compound results in increased lipid catabolic process, in Testis (PMID 26187899)
- the compound results in increased lipid catabolic process, in Lung (PMID 28803342)
- Lutein inhibits the reaction [the compound results in increased lipid catabolic process], in Testis (PMID 26187899)
- Melatonin inhibits the reaction [the compound results in increased lipid catabolic process], in Lung (PMID 28803342)
- 3-methyladenine inhibits the reaction [the compound affects lipid droplet formation], in Aorta (PMID 33462182)
- the compound affects lipid droplet formation, in Aorta (PMID 33462182)
- the compound results in increased lipid droplet formation, in Liver (PMID 30362509)
- the compound affects lipid oxidation, in Serum (PMID 34333357)
- [the compound affects lipid oxidation] which results in increased abundance of Malondialdehyde, in Serum (PMID 34333357)
- [the compound co-treated with Arsenicum Album-200] affects lipid oxidation, in Spleen (PMID 17718811)
- [the compound co-treated with Arsenicum Album-200] affects lipid oxidation, in Liver (PMID 17718811)
- [the compound results in increased abundance of arsenite] which results in increased lipid oxidation, in Intestine, Large (PMID 36791901)
- [[the compound results in increased abundance of arsenite] which results in increased lipid oxidation] which results in increased abundance of Malondialdehyde, in Intestine, Large (PMID 36791901)
- the compound results in increased lipid oxidation, in Liver (PMID 25542264, 25815309)
- the compound results in increased lipid oxidation, in Kidney (PMID 25542264)
- [the compound results in increased lipid oxidation] which results in increased abundance of Malondialdehyde, in Liver (PMID 25815309)
- [the compound results in increased lipid oxidation] which results in increased abundance of Thiobarbituric Acid Reactive Substances, in Liver (PMID 25542264)
- [the compound results in increased lipid oxidation] which results in increased abundance of Thiobarbituric Acid Reactive Substances, in Kidney (PMID 25542264)
- baicalin inhibits the reaction [[the compound affects lipid oxidation] which results in increased abundance of Malondialdehyde], in Serum (PMID 34333357)
- beta Carotene inhibits the reaction [the compound results in increased lipid oxidation], in Liver (PMID 25542264)
- beta Carotene inhibits the reaction [the compound results in increased lipid oxidation], in Kidney (PMID 25542264)
- beta Carotene inhibits the reaction [[the compound results in increased lipid oxidation] which results in increased abundance of Thiobarbituric Acid Reactive Substances], in Liver (PMID 25542264)
- beta Carotene inhibits the reaction [[the compound results in increased lipid oxidation] which results in increased abundance of Thiobarbituric Acid Reactive Substances], in Kidney (PMID 25542264)
- Lutein inhibits the reaction [the compound results in increased lipid oxidation], in Liver (PMID 25815309)
- Lutein inhibits the reaction [[the compound results in increased lipid oxidation] which results in increased abundance of Malondialdehyde], in Liver (PMID 25815309)
- the compound results in decreased locomotion involved in locomotory behavior (PMID 34050381)
- Resveratrol inhibits the reaction [the compound results in decreased locomotion involved in locomotory behavior] (PMID 34050381)
- the compound affects luteinization, in Corpus Luteum (PMID 32781346)
- the compound affects lysine metabolic process, in Spermatogonia, Cell Line, Transformed (PMID 31846860)
- [the compound affects lysine metabolic process] which results in decreased abundance of epsilon-N-methyllysine, in Spermatogonia, Cell Line, Transformed (PMID 31846860)
- [the compound affects lysine metabolic process] which results in increased abundance of epsilon-(gamma-glutamyl)-lysine, in Spermatogonia, Cell Line, Transformed (PMID 31846860)
- the compound results in increased lysosome organization, in RAW 264.7 Cells (PMID 33462182)
- the compound affects the reaction [[APOE protein affects the susceptibility to Dietary Fats] which affects macrophage homeostasis], in Aorta (PMID 38237221)
- the compound results in decreased memory (PMID 34050381)
- Resveratrol inhibits the reaction [the compound results in decreased memory] (PMID 34050381)
- the compound results in increased methionine biosynthetic process, in Liver (PMID 24091382)
- [the compound co-treated with Calcium] affects mitochondrial calcium ion homeostasis, in Liver, Mitochondria (PMID 17912452)
- the compound results in increased mitochondrial depolarization, in Hypothalamus, Mitochondria (PMID 32112876)
- the compound results in increased mitochondrial depolarization, in Pituitary Gland, Mitochondria (PMID 32112876)
- the compound results in increased mitochondrial depolarization, in Testis, Mitochondria (PMID 32112876)
- the compound results in increased mitochondrial depolarization, in Spermatozoa, Mitochondria (PMID 32112876)
- the compound affects mitochondrial permeability transition pore complex, in Myocytes, Cardiac (PMID 29867492)
- the compound results in decreased mitochondrion organization, in Myocytes, Cardiac (PMID 29867492)
- the compound results in decreased mitochondrion organization, in Spermatogonia, Cell Line, Transformed, Mitochondria (PMID 31846860)
- the compound results in decreased mitochondrion organization, in Ovary, Mitochondrial Membranes (PMID 32781346)
- the compound results in decreased mitochondrion organization, in Heart, Mitochondria (PMID 34333357)
- baicalin inhibits the reaction [the compound results in decreased mitochondrion organization], in Heart, Mitochondria (PMID 34333357)
- salvianolic acid A inhibits the reaction [the compound results in decreased mitochondrion organization], in Myocytes, Cardiac (PMID 29867492)
- [the compound co-treated with Alcohols co-treated with Arsenicum Album-200] results in increased mitotic cell cycle, in Bone Marrow Cells (PMID 17718811)
- [the compound co-treated with Alcohols] results in increased mitotic cell cycle, in Bone Marrow Cells (PMID 17718811)
- the compound results in increased mitotic cell cycle, in Bone Marrow Cells (PMID 17718811)
- the compound results in increased mRNA methylation, in Liver (PMID 35226250)
- [the compound results in increased mRNA methylation] which results in increased abundance of N-methyladenosine, in Liver (PMID 35226250)
- the compound affects multicellular organismal reproductive process (PMID 32781346)
- [[Metformin affects the susceptibility to the compound] which results in increased negative regulation of mitochondrial electron transport, NADH to ubiquinone] which results in decreased NADH oxidation, in Hepatocytes, Cell Line (PMID 29095437)
- [[Rotenone affects the susceptibility to the compound] which results in increased negative regulation of mitochondrial electron transport, NADH to ubiquinone] which results in decreased NADH oxidation, in Hepatocytes, Cell Line (PMID 29095437)
- [the compound results in increased protein-containing complex assembly] which results in increased NAD(P)H oxidase H2O2-forming activity, in Embryo, Mammalian, Fibroblasts, Cells, Cultured (PMID 27638049)
- [[the compound results in increased protein-containing complex assembly] which results in increased NAD(P)H oxidase H2O2-forming activity] which results in increased positive regulation of reactive oxygen species biosynthetic process, in Embryo, Mammalian, Fibroblasts, Cells, Cultured (PMID 27638049)
- ATF4 protein promotes the reaction [[the compound results in increased protein-containing complex assembly] which results in increased NAD(P)H oxidase H2O2-forming activity], in Embryo, Mammalian, Fibroblasts, Cells, Cultured (PMID 27638049)
- ATF4 protein promotes the reaction [[[the compound results in increased protein-containing complex assembly] which results in increased NAD(P)H oxidase H2O2-forming activity] which results in increased positive regulation of reactive oxygen species biosynthetic process], in Embryo, Mammalian, Fibroblasts, Cells, Cultured (PMID 27638049)
- 18alpha,20beta-hydroxy-11-oxo-norolean-12-en-3beta-yl-2-O-beta-D-glucopyranurosyl-alpha-D-glucopyranosiduronate magnesium tetrahydrate inhibits the reaction [the compound results in increased necrotic cell death], in Myocytes, Cardiac (PMID 33603344)
- 18alpha,20beta-hydroxy-11-oxo-norolean-12-en-3beta-yl-2-O-beta-D-glucopyranurosyl-alpha-D-glucopyranosiduronate magnesium tetrahydrate inhibits the reaction [the compound results in increased necrotic cell death], in Kidney, Epithelial Cells (PMID 35317438)
- 3-methyladenine inhibits the reaction [the compound affects necrotic cell death], in Aorta (PMID 33462182)
- the compound affects necrotic cell death, in Aorta (PMID 33462182)
- the compound results in increased necrotic cell death, in Skin, Cell Line, Tumor (PMID 31421153)
- the compound results in increased necrotic cell death, in Testis (PMID 32112876)
- the compound results in increased necrotic cell death, in Spermatogonia, Cell Line, Transformed (PMID 31846860)
- the compound results in increased necrotic cell death, in Myocytes, Cardiac (PMID 33603344)
- the compound results in increased necrotic cell death, in Nasal Cavity, Epithelial Cells (PMID 37166470)
- the compound results in increased necrotic cell death, in Kidney, Epithelial Cells (PMID 35317438)
- FOXO3 protein affects the reaction [the compound results in increased necrotic cell death], in Skin, Cell Line, Tumor (PMID 31421153)
- the compound results in increased negative regulation of activated T cell proliferation, in Spleen, Lymph Nodes (PMID 23802174)
- [the compound co-treated with apatinib] results in increased negative regulation of cell population proliferation, in Lung (PMID 39223679)
- the compound results in increased negative regulation of cell population proliferation, in Cell Line, Tumor (PMID 23159075)
- the compound results in decreased negative regulation of immune response to tumor cell, in T-Lymphocytes (PMID 28454374)
- [Metformin affects the susceptibility to the compound] which results in increased negative regulation of mitochondrial electron transport, NADH to ubiquinone, in Hepatocytes, Cell Line (PMID 29095437)
- [Rotenone affects the susceptibility to the compound] which results in increased negative regulation of mitochondrial electron transport, NADH to ubiquinone, in Hepatocytes, Cell Line (PMID 29095437)
- the compound results in increased negative regulation of mitotic cell cycle, in Plasma Cells, Cell Line, Tumor (PMID 10850458)
- the compound results in increased negative regulation of oxidative phosphorylation, in Hepatocytes, Cell Line (PMID 29095437)
- the compound results in increased negative regulation of protein localization to nucleus, in Liver (PMID 35226250)
- [the compound results in increased negative regulation of protein localization to nucleus] which affects the localization of FTO protein, in Liver (PMID 35226250)
- [the compound results in increased negative regulation of protein localization to nucleus] which affects the localization of YTHDF2 protein, in Liver (PMID 35226250)
- the compound results in increased negative regulation of protein phosphorylation, in Muscle Fibers, Skeletal, Cell Line (PMID 32184170)
- [the compound results in increased negative regulation of protein phosphorylation] which results in decreased phosphorylation of FOXO1 protein, in Muscle Fibers, Skeletal, Cell Line (PMID 32184170)
- the compound results in decreased negative regulation of T cell activation, in T-Lymphocytes (PMID 28454374)
- the compound results in decreased neurogenesis, in Dentate Gyrus, Neurons (PMID 30225639)
- the compound affects neutrophil homeostasis, in Blood (PMID 37166470)
- the compound inhibits the reaction [1,2-Dimethylhydrazine results in increased nitric oxide biosynthetic process], in Colon (PMID 30090573)
- the compound results in decreased norepinephrine biosynthetic process, in Cerebrum (PMID 23392890, 23518225)
- the compound results in decreased norepinephrine biosynthetic process, in Cerebellum (PMID 23392890, 23518225)
- [the compound results in decreased norepinephrine biosynthetic process] which results in decreased abundance of Norepinephrine, in Cerebrum (PMID 23392890)
- [the compound results in decreased norepinephrine biosynthetic process] which results in decreased abundance of Norepinephrine, in Cerebellum (PMID 23392890)
- Taurine inhibits the reaction [the compound results in decreased norepinephrine biosynthetic process], in Cerebrum (PMID 23392890)
- Taurine inhibits the reaction [the compound results in decreased norepinephrine biosynthetic process], in Cerebellum (PMID 23392890)
- Taurine inhibits the reaction [[the compound results in decreased norepinephrine biosynthetic process] which results in decreased abundance of Norepinephrine], in Cerebrum (PMID 23392890)
- Taurine inhibits the reaction [[the compound results in decreased norepinephrine biosynthetic process] which results in decreased abundance of Norepinephrine], in Cerebellum (PMID 23392890)
- the compound inhibits the reaction [1,2-Dimethylhydrazine results in decreased ornithine biosynthetic process], in Colon (PMID 30090573)
- the compound results in increased ovarian follicle atresia, in Ovarian Follicle (PMID 32781346)
- the compound affects ovulation cycle process, in Ovarian Follicle (PMID 32781346)
- the compound results in increased peptidyl-cysteine oxidation, in RAW 264.7 Cells (PMID 33462182)
- [the compound results in increased peptidyl-cysteine oxidation] which affects protein import into nucleus, in RAW 264.7 Cells (PMID 33462182)
- [[the compound results in increased peptidyl-cysteine oxidation] which affects protein import into nucleus] which results in increased import of TFEB protein, in RAW 264.7 Cells (PMID 33462182)
- [the compound results in increased peptidyl-cysteine oxidation] which affects the localization of TFEB protein, in RAW 264.7 Cells (PMID 33462182)
- 2-aminoethoxydiphenyl borate inhibits the reaction [the compound results in decreased phagocytosis], in RAW 264.7 Cells (PMID 27461142)
- [the compound results in decreased expression of ITGAM protein] which results in decreased phagocytosis, in Peritoneum, Macrophages (PMID 27461142)
- the compound results in decreased phagocytosis, in Lung, Macrophages (PMID 27461142)
- the compound results in decreased phagocytosis, in RAW 264.7 Cells (PMID 27461142)
- the compound results in decreased phagocytosis, in Peritoneum, Macrophages (PMID 27461142, 38237221)
- ATF4 protein affects the reaction [the compound results in decreased phagocytosis], in Lung, Macrophages (PMID 27461142)
- ATF4 protein affects the reaction [the compound results in decreased phagocytosis], in RAW 264.7 Cells (PMID 27461142)
- ATF4 protein affects the reaction [the compound results in decreased phagocytosis], in Peritoneum, Macrophages (PMID 27461142)
- Quin2 inhibits the reaction [the compound results in decreased phagocytosis], in RAW 264.7 Cells (PMID 27461142)
- the compound results in decreased phosphatidylcholine biosynthetic process, in Liver (PMID 24091382)
- the compound affects phosphatidylcholine metabolic process, in Spermatogonia, Cell Line, Transformed (PMID 31846860)
- the compound affects phosphatidylethanolamine metabolic process, in Spermatogonia, Cell Line, Transformed (PMID 31846860)
- the compound affects phosphatidylserine metabolic process, in Spermatogonia, Cell Line, Transformed (PMID 31846860)
- Plant Extracts inhibits the reaction [[sodium arsenite results in increased abundance of the compound] which results in increased phosphoenolpyruvate carboxykinase activity], in Liver (PMID 32226249)
- the compound results in increased positive regulation of apoptotic DNA fragmentation, in Liver (PMID 25542264)
- the compound results in increased positive regulation of apoptotic DNA fragmentation, in Kidney (PMID 25542264)
- beta Carotene inhibits the reaction [the compound results in increased positive regulation of apoptotic DNA fragmentation], in Liver (PMID 25542264)
- beta Carotene inhibits the reaction [the compound results in increased positive regulation of apoptotic DNA fragmentation], in Kidney (PMID 25542264)
- the compound promotes the reaction [Drugs, Chinese Herbal results in increased positive regulation of apoptotic process], in Leukocytes, Cell Line, Tumor (PMID 28587418)
- the compound results in increased positive regulation of apoptotic process, in Endothelial Cells (PMID 23892647)
- the compound results in increased positive regulation of apoptotic process, in Liver (PMID 29095437)
- the compound results in increased positive regulation of apoptotic process, in Hippocampus (PMID 25787108)
- the compound results in increased positive regulation of apoptotic process, in Leukocytes, Cell Line, Tumor (PMID 28587418)
- the compound results in increased positive regulation of apoptotic process, in Hepatocytes, Cell Line (PMID 29095437)
- Deoxyglucose promotes the reaction [Metformin inhibits the reaction [the compound results in increased positive regulation of apoptotic process]], in Hepatocytes, Cell Line (PMID 29095437)
- Drugs, Chinese Herbal promotes the reaction [the compound results in increased positive regulation of apoptotic process], in Leukocytes, Cell Line, Tumor (PMID 28587418)
- Glucose deficiency inhibits the reaction [the compound results in increased positive regulation of apoptotic process], in Hepatocytes, Cell Line (PMID 29095437)
- Metformin inhibits the reaction [the compound results in increased positive regulation of apoptotic process], in Liver (PMID 29095437)
- Metformin inhibits the reaction [the compound results in increased positive regulation of apoptotic process], in Hepatocytes, Cell Line (PMID 29095437)
- Rotenone inhibits the reaction [the compound results in increased positive regulation of apoptotic process], in Hepatocytes, Cell Line (PMID 29095437)
- the compound results in increased positive regulation of apoptotic signaling pathway, in Ovary, Tumor Cells, Cultured (PMID 24061648)
- the compound results in increased positive regulation of autophagy, in Liver (PMID 30677399)
- Taurine inhibits the reaction [the compound results in increased positive regulation of autophagy], in Liver (PMID 30677399)
- the compound affects positive regulation of cardiac muscle cell apoptotic process, in Myocytes, Cardiac (PMID 23664956)
- 1,2-bis(2-aminophenoxy)ethane N,N,N',N'-tetraacetic acid acetoxymethyl ester inhibits the reaction [the compound results in increased positive regulation of cell death], in Embryo, Mammalian, Fibroblasts, Cells, Cultured (PMID 27638049)
- the compound results in increased positive regulation of cell death, in Embryonic Stem Cells, Cells, Cultured (PMID 27015953)
- the compound results in increased positive regulation of cell death, in Neural Stem Cells, Cells, Cultured (PMID 27015953)
- the compound promotes the reaction [Drugs, Chinese Herbal results in decreased positive regulation of cell population proliferation], in Leukocytes, Cell Line, Tumor (PMID 28587418)
- the compound results in decreased positive regulation of cell population proliferation, in Leukocytes, Cell Line, Tumor (PMID 28587418)
- Drugs, Chinese Herbal promotes the reaction [the compound results in decreased positive regulation of cell population proliferation], in Leukocytes, Cell Line, Tumor (PMID 28587418)
- the compound results in increased positive regulation of collagen biosynthetic process, in Liver (PMID 30677399)
- Taurine inhibits the reaction [the compound results in increased positive regulation of collagen biosynthetic process], in Liver (PMID 30677399)
- the compound results in increased positive regulation of cysteine-type endopeptidase activity, in Aorta (PMID 31274337)
- 2-(4-chlorophenoxy)-N-(4-(2-(4-chlorophenoxy)acetamido)cyclohexyl)acetamide inhibits the reaction [the compound results in increased positive regulation of cytosolic calcium ion concentration], in Embryo, Mammalian, Fibroblasts, Cells, Cultured (PMID 27638049)
- the compound results in increased positive regulation of cytosolic calcium ion concentration, in Embryo, Mammalian, Fibroblasts, Cells, Cultured (PMID 27638049)
- ATF4 protein promotes the reaction [the compound results in increased positive regulation of cytosolic calcium ion concentration], in Embryo, Mammalian, Fibroblasts, Cells, Cultured (PMID 27638049)
- the compound results in increased positive regulation of ferroptosis, in Liver, Cell Line, Tumor (PMID 38684648)
- the compound inhibits the reaction [INS protein results in increased positive regulation of glucose import], in Liver (PMID 35226250)
- the compound results in decreased positive regulation of glutathione peroxidase activity, in Liver (PMID 25542264)
- the compound results in decreased positive regulation of glutathione peroxidase activity, in Kidney (PMID 25542264)
- beta Carotene inhibits the reaction [the compound results in decreased positive regulation of glutathione peroxidase activity], in Liver (PMID 25542264)
- beta Carotene inhibits the reaction [the compound results in decreased positive regulation of glutathione peroxidase activity], in Kidney (PMID 25542264)
- the compound results in increased positive regulation of hepatic stellate cell activation, in Liver (PMID 30677399)
- Taurine inhibits the reaction [the compound results in increased positive regulation of hepatic stellate cell activation], in Liver (PMID 30677399)
- the compound inhibits the reaction [INS protein results in increased positive regulation of insulin receptor signaling pathway], in Liver (PMID 35226250)
- the compound inhibits the reaction [Estradiol results in increased positive regulation of insulin secretion involved in cellular response to glucose stimulus], in Islets of Langerhans, Cells, Cultured (PMID 25859628)
- the compound promotes the reaction [Estrogens deficiency results in decreased positive regulation of insulin secretion involved in cellular response to glucose stimulus], in Islets of Langerhans, Cells, Cultured (PMID 25859628)
- Estradiol inhibits the reaction [the compound promotes the reaction [Estrogens deficiency results in decreased positive regulation of insulin secretion involved in cellular response to glucose stimulus]], in Islets of Langerhans, Cells, Cultured (PMID 25859628)
- the compound results in increased positive regulation of intrinsic apoptotic signaling pathway by p53 class mediator, in Embryo, Mammalian, Fibroblasts, Cells, Cultured (PMID 27638049)
- ATF4 protein promotes the reaction [the compound results in increased positive regulation of intrinsic apoptotic signaling pathway by p53 class mediator], in Embryo, Mammalian, Fibroblasts, Cells, Cultured (PMID 27638049)
- the compound results in decreased positive regulation of leukocyte proliferation, in Myeloid-Derived Suppressor Cells (PMID 28454374)
- the compound affects positive regulation of MAPK cascade, in Myocytes, Cardiac (PMID 23664956)
- the compound affects positive regulation of MAP kinase activity, in Myocytes, Cardiac (PMID 23664956)
- 2-(4-chlorophenoxy)-N-(4-(2-(4-chlorophenoxy)acetamido)cyclohexyl)acetamide inhibits the reaction [the compound results in decreased positive regulation of mitochondrial membrane potential], in Embryo, Mammalian, Fibroblasts, Cells, Cultured (PMID 27638049)
- 2-aminoethyl diphenylborinate inhibits the reaction [the compound results in decreased positive regulation of mitochondrial membrane potential], in Embryo, Mammalian, Fibroblasts, Mitochondria (PMID 27638049)
- 4,4'-Diisothiocyanostilbene-2,2'-Disulfonic Acid inhibits the reaction [the compound results in decreased positive regulation of mitochondrial membrane potential], in Embryo, Mammalian, Fibroblasts, Mitochondria (PMID 27638049)
- the compound results in decreased positive regulation of mitochondrial membrane potential, in Blood Platelets (PMID 24466103)
- the compound results in decreased positive regulation of mitochondrial membrane potential, in Embryo, Mammalian, Fibroblasts, Cells, Cultured (PMID 27638049)
- ATF4 protein promotes the reaction [the compound results in decreased positive regulation of mitochondrial membrane potential], in Embryo, Mammalian, Fibroblasts, Cells, Cultured (PMID 27638049)

Compound: Arsenic Trioxide (MeSH D000077237)
